Pathway figure: Co-regulation of mitochondrial and chloroplast function: Molecular components and mechanisms
Paper: Co-regulation of mitochondrial and chloroplast function: Molecular components and mechanisms. Cunman He, et al. Plant Commun. 2023 Jan 9;4(1):100496. PMC9860188, F2

Caption: Interactions between mitochondrial and chloroplast retrograde signaling pathways.Release of ANAC017 from the ER is initiated by perturbation of mitochondrial function; after translocation to the nucleus, ANAC017 activates the expression of target genes. ANAC017 binds directly to the promoters of RCD1, MKK9, and SOT, which have been shown to participate directly in chloroplast retrograde signaling pathways (see text for details). SAL1-PAP signaling has been extensively characterized as a chloroplast retrograde pathway, but emerging experimental evidence from complementation of a sal1 mutant with a mitochondria-only targeted protein shows interaction with mitochondrial signaling. CDKE has been shown to regulate AOX1a and a variety of other genes at a transcriptional, and for AOX1a post-transcriptional, level. It interacts with SnRK1, which displays a dynamic subcellular localization, with cytosolic, ER, and nuclear localizations reported. ANAC017 is necessary for the ER UPR response and ER-located RNA splicing enzyme inositol-requiring enzyme 1 that is involved in the alternative splicing of bZIP60.ER, endoplasmic reticulum; UPR, unfolded protein response; ANAC017, Arabidopsis NAC transcription factor 017; ANAC013, Arabidopsis NAC transcription factor 013; RCD1, radical cell death 1; MKK9, mitogen-activated protein kinase kinase 9; SOT, sulphotransferase; CDKE, cyclin-dependent kinase E1; SnRK1, SNF1-related kinase 1; PAPS, 3′-phosphoadenosine 5′-phosphosulfate; PAP, 3′-phosphoadenosine 5′-phosphate; AMP, adenosine monophosphate; IRE1, inositol requiring 1; bZIP60, basic region/leucine zipper motif 60.
